Neuraminidase (gene NA, UniProt P16191, HMDBP14407)

Organism: Influenza B virus (B/Hong Kong/8/1973)
EC: 3.2.1.18
Specific function: Catalyzes the removal of terminal sialic acid residues from viral and cellular glycoconjugates. Cleaves off the terminal sialic acids on the glycosylated HA during virus budding to facilitate virus release. Additionally helps virus spread through the circulation by further removing sialic acids from the cell surface. These cleavages prevent self-aggregation and ensure the efficient spread of the progeny virus from cell to cell. Otherwise, infection would be limited to one round of replication. Described as a receptor-destroying enzyme because it cleaves a terminal sialic acid from the cellular receptors. May facilitate viral invasion of the upper airways by cleaving the sialic acid moieties on the mucin of the airway epithelial cells. Likely to plays a role in the budding process through its association with lipid rafts during intracellular transport. May additionally display a raft-association independent effect on budding. Plays a role in the determination of host range restriction on replication and virulence. Sialidase activity in late endosome/lysosome traffic seems to enhance virus replication.
Domains: Neur (PF00064)

Gene Ontology:
Biological process: carbohydrate metabolic process; viral budding from plasma membrane
Cellular component: integral to membrane; host cell plasma membrane; virion membrane
Molecular function: metal ion binding; exo-alpha-(2->3)-sialidase activity; exo-alpha-(2->6)-sialidase activity; exo-alpha-(2->8)-sialidase activity

References:
PMID 1695410, PMID 16192481